Organism: Homo sapiens

Regulation collected from pathway and interaction resources:
1. Signalling regulators without a cited paper, each inhibits [this gene product]: GAST [Wang]
2. Signalling regulators without a cited paper, each activates [this gene product]: IL2 [Wang]
3. NEUROD1 (Neurogenic differentiation factor 1) induces transcription of [this gene product] [ExTRI, GEREDB, HTRI, HTRIdb, DoRothEA confidence D; PMID 10807420, 11788592, 15118068, 16888194, 17875929, 19372104, 9108015, 9512516]
4. SP1 (Transcription factor Sp1) induces transcription of [this gene product] [DoRothEA-A, ExTRI, HTRI, HTRIdb, NTNU.Curated, TRRUST, DoRothEA confidence A; PMID 15118068, 17875929]
5. AR (Androgen receptor) regulates transcription of [this gene product] [HTRIdb; PMID 20610535]
6. ESRRA (Steroid hormone receptor ERR1) induces transcription of [this gene product] [ExTRI, NTNU.Curated; PMID 22761926]
7. SP3 (Transcription factor Sp3) induces transcription of [this gene product] [DoRothEA-A, ExTRI, HTRI, HTRIdb, TRRUST, DoRothEA confidence A; PMID 15118068]
8. TCF3 (Transcription factor E2-alpha) induces transcription of [this gene product] [HTRI, HTRIdb, DoRothEA confidence D; PMID 15118068]

Intercellular roles and location: ecm, extracellular, intracellular, ligand, secreted

Target: SCT
Identifier: P09683
Protein name: Secretin